a D-glutamyl-gamma-D-alanyl-N-sulfo-L-2,3-diaminopropanoyl-[SulM L-2,3-diaminopropanoate-carrier protein domain] (cpd48711) in ModelSEED biochemistry

formula C25H43N7O16PR2S2, charge -1; SMILES *[NH2+][C@@H](COP(=O)([O-])OCC(C)(C)[C@@H](O)C(=O)NCCC(=O)NCCSC(=O)[C@H](CNS(=O)(=O)[O-])NC(=O)[C@@H](C)NC(=O)CC[C@@H]([NH3+])C(=O)[O-])C(*)=O

MetaCyc D-Glu-gamma-L-Ala-Sulfo-DAP-SulM

Formed in:
- 3-phosphoadenylylsulfate + a D-glutamyl-gamma-D-alanyl-L-2,3-diaminopropanoyl-[SulM L-2,3-diaminopropanoate-carrier protein domain] <=> Adenosine 3-5-bisphosphate + 2 H+ + a D-glutamyl-gamma-D-alanyl-N-sulfo-L-2,3-diaminopropanoyl-[SulM L-2,3-diaminopropanoate-carrier protein domain] (rxn59991)
Consumed in:
- a D-glutamyl-gamma-D-alanyl-N-sulfo-L-2,3-diaminopropanoyl-[SulM L-2,3-diaminopropanoate-carrier protein domain] <=> demethoxysulfazecin + a [SulM L-2,3-diaminopropanoate-carrier protein domain] (rxn57627)